PRKACB (Homo sapiens): relations recorded in Comparative Toxicogenomics Database
This database curates links between chemicals and genes. Its gene-to-gene pairs are inferred by rule, often only because both genes are linked to the same chemical, so the cited papers may not show a direct effect.

PRKACB changes the state of NR1H4 [PMID 27743861].
PRKACB controls consumption of Kemptide [PMID 29669941].
PRKACB controls expression of ABCB11 [PMID 27743861]; ABCC2 [PMID 27743861]; NR1H4 [PMID 27743861].
PRKACB has its expression controlled by NOG [PMID 27188386]; PSEN1 [PMID 33096116]; TGFB1 [PMID 30165855].
PRKACB has its state changed by CXCL8 [PMID 25435355, 28238931]; HSPA1A [PMID 25435355, 31730894].
PRKACB is affected by 17alpha-ethynylestradiol [PMID 18936297]; 17beta-estradiol [PMID 30165855]; 17beta-hydroxy-17-methylestra-4,9,11-trien-3-one [PMID 16949795]; 2,2',4,4'-Tetrabromodiphenyl ether [PMID 31675489]; 2,4-dibromophenyl 2,4,6-tribromophenyl ether [PMID 31675489]; 3,3',5,5'-tetrabromobisphenol A [PMID 31675489]; Bisphenol B [PMID 34186270]; CGP 52608 [PMID 28238834]; FR900359 [PMID 37730182]; N(alpha)-methyl-L-tryptophan [PMID 31054353]; PCB138 [PMID 21703328]; aflatoxin B1 [PMID 27153756]; all-trans-retinoic acid [PMID 15498508]; androstane-3,17-diol [PMID 16949795]; aristolochic acid A [PMID 33212167]; benzo[a]pyrene [PMID 20064835, 25435355]; benzo[a]pyrene diol epoxide I [PMID 19150397]; bisphenol A [PMID 31675489]; butanal [PMID 26079696, 30002397]; carbamazepine [PMID 24752500]; cisplatin [PMID 27392435]; coumarin [PMID 35688186]; coumestrol [PMID 19167446]; crocidolite asbestos [PMID 23634900]; cyclosporin A [PMID 20106945].
PRKACB is affected by cylindrospermopsin [PMID 27494769]; deguelin [PMID 33512557]; diclofenac [PMID 24752500]; dorsomorphin [PMID 27188386]; doxorubicin [PMID 29803840]; entinostat [PMID 27188386]; gallic acid [PMID 34408198]; heptanal [PMID 30002397]; hexanal [PMID 30002397]; ivermectin [PMID 32959892]; lead(0) [PMID 28903495]; motexafin gadolinium [PMID 16357179]; naphthoquinone [PMID 23811387]; nonanal [PMID 30002397]; octanal [PMID 30002397]; oxybenzone [PMID 36581016]; paracetamol [PMID 25458485]; pentanal [PMID 26079696, 30002397]; phenylmercury acetate [PMID 26272509, 27188386]; piroxicam [PMID 21858171]; propanal [PMID 30002397]; tamibarotene [PMID 15498508]; testosterone enanthate [PMID 17440010, 25603467]; torcetrapib [PMID 23228038]; trichostatin A [PMID 22723015, 24935251, 26272509, 27188386].
PRKACB is affected by valproic acid [PMID 15901671, 21427059, 23179753, 24383497, 25192806, 26272509 and 4 more]; vorinostat [PMID 27188386]; zinc acetate [PMID 16357179]; zoledronic acid [PMID 20977926].
PRKACB is in a complex with PKIA; PRKAR1A [PMID 15023366]; PRKAR1B [PMID 15023366]; RORA.